MNXR123195: RXN0-5100.c

Reaction: a DNA segment (MNXM11422) = a DNA segment in reverse orientation (MNXM17368)
Not balanced or not checked.
Compounds:
- a DNA segment (MNXM11422; metacycM:DNA-Segment-Placeholder)
- a DNA segment in reverse orientation (MNXM17368; metacycM:DNA-Segment-in-Reverse-Orientations)
EC numbers: 5.99.1; 5.99.1.-

The same reaction in each source database:
- MetaCyc RXN0-5100: a DNA segment <=> a DNA segment in reverse orientation
- ModelSEED rxn26098 (RXN0-5100.c): DNA-Segment-Placeholder = DNA-Segment-in-Reverse-Orientations
